A mathematical model

Compartments: cell; ec; golgi; nucleus; GM; PM; nuclear membrane

Species
- MSK_nucleus [nucleus]: initial 0.1
- R2C2_cell [cell]: initial 0.2
- ATP_cell [cell]: initial 4000
- MKP1_cell [cell]: initial 0.00036
- MSK_active_nucleus [nucleus]: initial 0
- AMP_cell [cell]: initial 1e-06
- BRaf_cell [cell]: initial 0.2
- MAPK_act_cell [cell]: initial 0
- cAMP4_R2C2_cell [cell]: initial 0
- cAMP4_R2C_cell [cell]: initial 0
- cAMP4_R2_cell [cell]: initial 0
- MAPK_nucleus [nucleus]: initial 0.233
- MKP1_nucleus [nucleus]: initial 0.00022
- MKP2_nucleus [nucleus]: initial 0.0001
- MAPK_thr_nucleus [nucleus]: initial 0
- MKP1p_cell [cell]: initial 0
- MKP1p_nucleus [nucleus]: initial 0
- MKP2_cell [cell]: initial 0.001
- G_bg_PM [PM]: initial 0
- Rap1_RGII_GM [GM]: initial 0
- Gsa_GDP_PM [PM]: initial 1e-06
- beta_isop_PM [PM]: initial 1e-06
- PDE_star_cell [cell]: initial 0
- isoprenaline_ec [ec]: initial 10
- MKP1gene_nucleus [nucleus]: initial 0.2
- PP2A_cell [cell]: initial 0.075
- MAPK_active_nucleus [nucleus]: initial 0
- cAMP_R2C2_cell [cell]: initial 0
- Rap1_GDP_GM [GM]: initial 100
- beta_PM [PM]: initial 33
- Epac_cAMP_cell [cell]: initial 1e-06
- beta_P_PM [PM]: initial 1e-06
- Rap1_Epac_GM [GM]: initial 0
- MKP1_RNA_nucleus [nucleus]: initial 6.5e-07
- cAMP2_R2C2_cell [cell]: initial 0
- PKA_cell [cell]: initial 0
- MAPKK_Ser_cell [cell]: initial 1e-06
- PKI_cell [cell]: initial 0.4
- inhibitedPKA_nucleus [nucleus]: initial 0
- inhibitedPKA_cell [cell]: initial 0
- Gs_trimer_PM [PM]: initial 100
- GRK_Gbg_PM [PM]: initial 0
- Gs_a_PM [PM]: initial 1e-06
- MAPK_active_cell [cell]: initial 0
- Rap1GAP_cell [cell]: initial 0.15
- MAPKK_cell [cell]: initial 0.18
- cAMP3_R2C2_cell [cell]: initial 0
- cAMP_cell [cell]: initial 0.0001
- PP1_cell [cell]: initial 0.04
- PP1A_nucleus [nucleus]: initial 0.04
- CREB_Ser_nucleus [nucleus]: initial 0
- PTPSL_star_cell [cell]: initial 0
- Epac_cell [cell]: initial 0.16
- MKP1_RNA_cell [cell]: initial 4e-05
- Rap1_BRaf_GM [GM]: initial 0
- MAPKK_active_cell [cell]: initial 1e-06
- PKI_nucleus [nucleus]: initial 0
- GRK_cell [cell]: initial 0.045
- AC_PM [PM]: initial 100
- AC_Gsa_PM [PM]: initial 1e-06
- PDE_cell [cell]: initial 0.4
- Rap1_GTP_GM [GM]: initial 0
- pp2a_nucleus [nucleus]: initial 0.05
- CREB_nucleus [nucleus]: initial 0.3
- PTPSL_cell [cell]: initial 0.01
- MAPK_Thr_cell [cell]: initial 0
- PDE_PP_cell [cell]: initial 0.2
- PDE_highKm_cell [cell]: initial 0.5
- GRK_PM [PM]: initial 1e-06
- betaAR_Gs_PM [PM]: initial 0
- BRaf_star_cell [cell]: initial 0
- PKA_nucleus [nucleus]: initial 0
- MAPK_cell [cell]: initial 0.263

Reactions
1. PP_deact_BRaf: BRaf_star_cell [cell] <=> BRaf_cell [cell]
   modifier: PP2A_cell [cell]
   rate = ((Vmax * BRaf_star_cell) / (Km + BRaf_star_cell))
   with Km = 15.66 uM, Vmax = (kcat * PP2A_cell) uM.s-1, kcat = 6 s-1
   in cell
2. PKA_act_BRaf: BRaf_cell [cell] <=> BRaf_star_cell [cell]
   modifier: PKA_cell [cell]
   rate = (Vmax * BRaf_cell / (Km + BRaf_cell))
   with Km = 1 uM, Vmax = (kcat * PKA_cell) uM.s-1, kcat = 0.1 s-1
   in cell
3. GRK to cytosol: GRK_PM [PM] <=> GRK_cell [cell]
   rate = ((Kf * GRK_PM) - (Kr * GRK_cell))
   with Kf = 0.01 s-1, Kr = 0 molecules.um-2.s-1.uM-1
   in PM
4. 08: Epac exchange: Rap1_Epac_GM [GM] <=> Epac_cAMP_cell [cell] + Rap1_GTP_GM [GM]
   rate = (Rap1_Epac_GM * kEpacEXCH)
   with kEpacEXCH = 0.2 s-1
   in GM
5. Release of C1: cAMP4_R2C2_cell [cell] <=> cAMP4_R2C_cell [cell] + PKA_cell [cell]
   rate = ((Kf * cAMP4_R2C2_cell) - ((Kr * cAMP4_R2C_cell) * PKA_cell))
   with Kf = 0.6 s-1, Kr = 0.18 s-1.uM-1
   in cell
6. Rap1raf_act_MAPKK: MAPKK_cell [cell] <=> MAPKK_Ser_cell [cell]
   modifier: Rap1_BRaf_GM [GM]
   rate = (Vmax * MAPKK_cell / (Km + MAPKK_cell))
   with Km = 0.4 uM, Vmax = (kcat * Rap1_BRaf_GM) molecules.um-2.s-1, kcat = 0.95 s-1
   in GM
7. MKP1 phospho by MAPKactive: MKP1_cell [cell] <=> MKP1p_cell [cell]
   modifier: MAPK_active_cell [cell]
   rate = ((Vmax * MKP1_cell) / (Km + MKP1_cell))
   with Km = 25.641 uM, Vmax = (kcat * MAPK_active_cell) uM.s-1, kcat = 1 s-1
   in cell
8. MKP1p turnover nucleus: MKP1p_nucleus [nucleus] => (nothing)
   rate = (Kf * MKP1p_nucleus)
   with Kf = 0.0001 s-1, Kr = 0 uM.s-1
   in nucleus
9. 07: PDE: cAMP_cell [cell] <=> AMP_cell [cell]
   modifier: PDE_cell [cell]
   rate = ((Vmax_07__PDE * cAMP_cell) / (Km_07__PDE + cAMP_cell))
   with Km_07__PDE = 1.3 uM, Vmax_07__PDE = (kCATpde * PDE_cell) uM.s-1, kCATpde = 8 s-1
   in cell
10. MKP1p deact MAPKact: MAPK_active_nucleus [nucleus] <=> MAPK_thr_nucleus [nucleus]
   modifier: MKP1p_nucleus [nucleus]
   rate = ((Vmax * MAPK_active_nucleus) / (Km + MAPK_active_nucleus))
   with Km = 0.0667 uM, Vmax = (kcat * MKP1p_nucleus) uM.s-1, kcat = 1 s-1
   in nucleus
11. MKP1 turnover in nucleus: MKP1_nucleus [nucleus] => (nothing)
   rate = (Kf * MKP1_nucleus)
   with Kf = 0.00037 s-1, Kr = 0 uM.s-1
   in nucleus
12. 01b: isoprenaline binding: isoprenaline_ec [ec] + beta_PM [PM] <=> beta_isop_PM [PM]
   rate = (((Kf_01b__isoprenaline_binding * isoprenaline_ec) * beta_PM) - (Kr_01b__isoprenaline_binding * beta_isop_PM))
   with Kf_01b__isoprenaline_binding = 0.1 s-1.uM-1, Kr_01b__isoprenaline_binding = 0.1 s-1
   in PM
13. PTPSL_dephos: PTPSL_star_cell [cell] <=> PTPSL_cell [cell]
   modifier: PP1_cell [cell]
   rate = ((Vmax * PTPSL_star_cell) / (Km + PTPSL_star_cell))
   with Km = 6 uM, Vmax = (kcat * PP1_cell) uM.s-1, kcat = 5 s-1
   in cell
14. MAPKK_act_MAPK_thr: MAPK_Thr_cell [cell] <=> MAPK_active_cell [cell]
   modifier: MAPKK_active_cell [cell]
   rate = ((Vmax * MAPK_Thr_cell) / (Km + MAPK_Thr_cell))
   with Km = 0.046296 uM, Vmax = (0.15 * MAPKK_active_cell) uM.s-1
   in cell
15. Receptor recycling: beta_P_PM [PM] <=> beta_PM [PM]
   rate = ((Kf * beta_P_PM) - (Kr * beta_PM))
   with Kf = 0.00047 s-1, Kr = 0 s-1
   in PM
16. PKA_act_PDE: PDE_cell [cell] <=> PDE_star_cell [cell]
   modifier: PKA_cell [cell]
   rate = ((Vmax * PDE_cell) / (Km + PDE_cell))
   with Km = 0.5 uM, Vmax = (kcat * PKA_cell) uM.s-1, kcat = 9 s-1
   in cell
17. PP2A_inact_MAPKK_active: MAPKK_active_cell [cell] <=> MAPKK_Ser_cell [cell]
   modifier: PP2A_cell [cell]
   rate = ((Vmax * MAPKK_active_cell) / (Km + MAPKK_active_cell))
   with Km = 15.66 uM, Vmax = (kcat * PP2A_cell) uM.s-1, kcat = 6 s-1
   in cell
18. PKA release by PKI: inhibitedPKA_cell [cell] <=> PKI_cell [cell] + PKA_cell [cell]
   rate = ((Kf * inhibitedPKA_cell) - ((Kr * PKI_cell) * PKA_cell))
   with Kf = 0.0001 s-1, Kr = 0 s-1.uM-1
   in cell
19. cAMP_binds_A2: cAMP3_R2C2_cell [cell] + cAMP_cell [cell] <=> cAMP4_R2C2_cell [cell]
   rate = (((Kf * cAMP3_R2C2_cell) * cAMP_cell) - (Kr * cAMP4_R2C2_cell))
   with Kf = 75 s-1.uM-1, Kr = 32.5 s-1
   in cell
20. BRaf_act_MAPKK: MAPKK_cell [cell] <=> MAPKK_Ser_cell [cell]
   modifier: BRaf_star_cell [cell]
   rate = ((Vmax * MAPKK_cell) / (Km + MAPKK_cell))
   with Km = 0.159 uM, Vmax = (kcat * BRaf_star_cell) uM.s-1, kcat = 0.105 s-1
   in cell
21. 8a: Rap1-Epac binding: Rap1_GDP_GM [GM] + Epac_cAMP_cell [cell] <=> Rap1_Epac_GM [GM]
   rate = (((Kf_8a__Rap1_Epac_binding * Rap1_GDP_GM) * Epac_cAMP_cell) - (Kr_8a__Rap1_Epac_binding * Rap1_Epac_GM))
   with Kf_8a__Rap1_Epac_binding = 2 s-1.uM-1, Kr_8a__Rap1_Epac_binding = 0.8 s-1
   in GM
22. Epac-cAMP binding: cAMP_cell [cell] + Epac_cell [cell] <=> Epac_cAMP_cell [cell]
   rate = (((Kf_06__Epac_cAMP_binding * cAMP_cell) * Epac_cell) - (Kr_06__Epac_cAMP_binding * Epac_cAMP_cell))
   with Kf_06__Epac_cAMP_binding = 32 s-1.uM-1, Kr_06__Epac_cAMP_binding = 96 s-1
   in cell
23. GRK-Gbg binding: G_bg_PM [PM] + GRK_cell [cell] <=> GRK_Gbg_PM [PM]
   rate = (((Kf * G_bg_PM) * GRK_cell) - (Kr * GRK_Gbg_PM))
   with Kf = 1 s-1.uM-1, Kr = 0.25 s-1
   in PM
24. MKPp_decat_MAPKtyr: MAPK_Thr_cell [cell] <=> MAPK_cell [cell]
   modifier: MKP1p_cell [cell]
   rate = ((Vmax * MAPK_Thr_cell) / (Km + MAPK_Thr_cell))
   with Km = 0.067 uM, Vmax = (kcat * MKP1p_cell) uM.s-1, kcat = 1 s-1
   in cell
25. MKP1p deact MAPKtyr: MAPK_thr_nucleus [nucleus] <=> MAPK_nucleus [nucleus]
   modifier: MKP1p_nucleus [nucleus]
   rate = ((Vmax * MAPK_thr_nucleus) / (Km + MAPK_thr_nucleus))
   with Km = 0.0667 uM, Vmax = (kcat * MKP1p_nucleus) uM.s-1, kcat = 1 s-1
   in nucleus
26. 14b: Gs trimerization: Gsa_GDP_PM [PM] + G_bg_PM [PM] <=> Gs_trimer_PM [PM]
   rate = (((Kf_14b__Gs_trimerization * Gsa_GDP_PM) * G_bg_PM) - (Kr_14b__Gs_trimerization * Gs_trimer_PM))
   with Kf_14b__Gs_trimerization = 0.006 um2.s-1.molecules-1, Kr_14b__Gs_trimerization = 0 s-1
   in PM
27. PKA_deact_PTPSL: PTPSL_cell [cell] <=> PTPSL_star_cell [cell]
   modifier: PKA_cell [cell]
   rate = ((Vmax * PTPSL_cell) / (Km + PTPSL_cell))
   with Km = 0.1 uM, Vmax = (kcat * PKA_cell) uM.s-1, kcat = 0.2 s-1
   in cell
28. MSK_act_CREB: CREB_nucleus [nucleus] <=> CREB_Ser_nucleus [nucleus]
   modifier: MSK_active_nucleus [nucleus]
   rate = ((Vmax * CREB_nucleus) / (Km + CREB_nucleus))
   with Km = 2 uM, Vmax = (kcat * MSK_active_nucleus) uM.s-1, kcat = 1.5 s-1
   in nucleus
29. PDE_highKm deact cAMP: cAMP_cell [cell] <=> AMP_cell [cell]
   modifier: PDE_highKm_cell [cell]
   rate = ((Vmax * cAMP_cell) / (Km + cAMP_cell))
   with Km = 15 uM, Vmax = (kcat * PDE_highKm_cell) uM.s-1, kcat = 8 s-1
   in cell
30. MSK_dephos: MSK_active_nucleus [nucleus] <=> MSK_nucleus [nucleus]
   rate = ((Kf * MSK_active_nucleus) - (Kr * MSK_nucleus))
   with Kf = 0.04 s-1, Kr = 0 s-1
   in nucleus
31. constit exch+hydrolysis: Rap1_GDP_GM [GM] <=> Rap1_GTP_GM [GM]
   rate = ((Kf * Rap1_GDP_GM) - (Kr * Rap1_GTP_GM))
   with Kf = 3e-06 s-1, Kr = 8.5e-05 s-1
   in GM
32. PKA_act_CREB: CREB_nucleus [nucleus] <=> CREB_Ser_nucleus [nucleus]
   modifier: PKA_nucleus [nucleus]
   rate = ((Vmax * CREB_nucleus) / (Km + CREB_nucleus))
   with Km = 17 uM, Vmax = (kcat * PKA_nucleus) uM.s-1, kcat = 6 s-1
   in nucleus
33. MAPK dephosph by PTP: MAPK_active_cell [cell] <=> MAPK_Thr_cell [cell]
   modifier: PTPSL_cell [cell]
   rate = ((Vmax * MAPK_active_cell) / (Km + MAPK_active_cell))
   with Km = 0.5 uM, Vmax = (kcat * PTPSL_cell) uM.s-1, kcat = 1 s-1
   in cell
34. PP1A_dephos_CREB: CREB_Ser_nucleus [nucleus] <=> CREB_nucleus [nucleus]
   modifier: PP1A_nucleus [nucleus]
   rate = ((Vmax * CREB_Ser_nucleus) / (Km + CREB_Ser_nucleus))
   with Km = 3 uM, Vmax = (kcatPP1A * PP1A_nucleus) uM.s-1, kcatPP1A = 0.4 s-1
   in nucleus
35. MKP1 deact MAPKact: MAPK_active_nucleus [nucleus] <=> MAPK_thr_nucleus [nucleus]
   modifier: MKP1_nucleus [nucleus]
   rate = ((Vmax * MAPK_active_nucleus) / (Km + MAPK_active_nucleus))
   with Km = 0.0667 uM, Vmax = (kcat * MKP1_nucleus) uM.s-1, kcat = 1 s-1
   in nucleus
36. MKP1 deact MAPKtyr : MAPK_thr_nucleus [nucleus] <=> MAPK_nucleus [nucleus]
   modifier: MKP1_nucleus [nucleus]
   rate = ((Vmax * MAPK_thr_nucleus) / (Km + MAPK_thr_nucleus))
   with Km = 0.0667 uM, Vmax = (kcat * MKP1_nucleus) uM.s-1, kcat = 1 s-1
   in nucleus
37. reaction2: MSK_nucleus [nucleus] <=> MSK_active_nucleus [nucleus]
   modifier: MAPK_active_nucleus [nucleus]
   rate = ((Vmax * MSK_nucleus) / (Km + MSK_nucleus))
   with Km = 25 uM, Vmax = (10.0 * MAPK_active_nucleus) uM.s-1
   in nucleus
38. MKP2 deact MAPKact: MAPK_active_nucleus [nucleus] <=> MAPK_thr_nucleus [nucleus]
   modifier: MKP2_nucleus [nucleus]
   rate = ((Vmax * MAPK_active_nucleus) / (Km + MAPK_active_nucleus))
   with Km = 0.0667 uM, Vmax = (kcat * MKP2_nucleus) uM.s-1, kcat = 1 s-1
   in nucleus
39. cAMP_bind_cAMP2R2C2: cAMP_cell [cell] + cAMP2_R2C2_cell [cell] <=> cAMP3_R2C2_cell [cell]
   rate = (((Kf * cAMP_cell) * cAMP2_R2C2_cell) - (Kr * cAMP3_R2C2_cell))
   with Kf = 75 s-1.uM-1, Kr = 110 s-1
   in cell
40. MKP2 deact MAPK tyr: MAPK_thr_nucleus [nucleus] <=> MAPK_nucleus [nucleus]
   modifier: MKP2_nucleus [nucleus]
   rate = ((Vmax * MAPK_thr_nucleus) / (Km + MAPK_thr_nucleus))
   with Km = 0.0667 uM, Vmax = (kcat * MKP2_nucleus) uM.s-1, kcat = 1 s-1
   in nucleus
41. MKP1 phosph by MAPKactive_nucleus: MKP1_nucleus [nucleus] <=> MKP1p_nucleus [nucleus]
   modifier: MAPK_active_nucleus [nucleus]
   rate = ((Vmax * MKP1_nucleus) / (Km + MKP1_nucleus))
   with Km = 25.641 uM, Vmax = (kcat * MAPK_active_nucleus) uM.s-1, kcat = 1 s-1
   in nucleus
42. MKP1 dephosph in nucleus: MKP1p_nucleus [nucleus] <=> MKP1_nucleus [nucleus]
   rate = ((Kf * MKP1p_nucleus) - (Kr * MKP1_nucleus))
   with Kf = 0.0001 s-1, Kr = 0 s-1
   in nucleus
43. MKP1_deact_MAPKactive: MAPK_active_cell [cell] <=> MAPK_Thr_cell [cell]
   modifier: MKP1_cell [cell]
   rate = ((Vmax * MAPK_active_cell) / (Km + MAPK_active_cell))
   with Km = 0.0667 uM, Vmax = (kcat * MKP1_cell) uM.s-1, kcat = 1 s-1
   in cell
44. 04: Gs-AC binding: Gs_a_PM [PM] + AC_PM [PM] <=> AC_Gsa_PM [PM]
   rate = ((AC_PM * Kf_04__Gs_AC_binding * Gs_a_PM) - (Kr_04__Gs_AC_binding * AC_Gsa_PM))
   with Kf_04__Gs_AC_binding = 1 um2.molecules-1.s-1, Kr_04__Gs_AC_binding = 3.4 s-1
   in PM
45. 05b: cAMP production: ATP_cell [cell] <=> cAMP_cell [cell]
   modifier: AC_Gsa_PM [PM]
   rate = ((Vmax * ATP_cell) / (Km + ATP_cell))
   with Km = 3.15 uM, Vmax = (kcat * AC_Gsa_PM) molecules.um-2.s-1, kcat = 8.5 s-1
   in PM
46. PKA inhibition by PKI: PKI_nucleus [nucleus] + PKA_nucleus [nucleus] <=> inhibitedPKA_nucleus [nucleus]
   rate = (((Kf * PKI_nucleus) * PKA_nucleus) - (Kr * inhibitedPKA_nucleus))
   with Kf = 1 s-1.uM-1, Kr = 0.0001 s-1
   in nucleus
47. cAMP bind R2C2: R2C2_cell [cell] + cAMP_cell [cell] <=> cAMP_R2C2_cell [cell]
   rate = (((Kf * R2C2_cell) * cAMP_cell) - (Kr * cAMP_R2C2_cell))
   with Kf = 54 s-1.uM-1, Kr = 33 s-1
   in cell
48. Pp2A_deact_CREB: CREB_Ser_nucleus [nucleus] <=> CREB_nucleus [nucleus]
   modifier: pp2a_nucleus [nucleus]
   rate = ((Vmax * CREB_Ser_nucleus) / (Km + CREB_Ser_nucleus))
   with Km = 15.66 uM, Vmax = (6.0 * pp2a_nucleus) uM.s-1
   in nucleus
49. 2: ARbeta-Gs binding: beta_isop_PM [PM] + Gs_trimer_PM [PM] <=> betaAR_Gs_PM [PM]
   rate = (((Kf_2__ARbeta_Gs_binding * beta_isop_PM) * Gs_trimer_PM) - (Kr_2__ARbeta_Gs_binding * betaAR_Gs_PM))
   with Kf_2__ARbeta_Gs_binding = 0.01 um2.s-1.molecules-1, Kr_2__ARbeta_Gs_binding = 0.1 s-1
   in PM
50. MAPK_act_MKPtranscription: MKP1gene_nucleus [nucleus] <=> MKP1_RNA_nucleus [nucleus]
   modifier: MAPK_active_nucleus [nucleus]
   rate = ((Vmax * MKP1gene_nucleus) / (Km + MKP1gene_nucleus))
   with Km = 4 uM, Vmax = (kcat * MAPK_active_nucleus) uM.s-1, kcat = 0.0003 s-1
   in nucleus
51. PDEstar_deact_cAMP: cAMP_cell [cell] <=> AMP_cell [cell]
   modifier: PDE_star_cell [cell]
   rate = ((Vmax * cAMP_cell) / (Km + cAMP_cell))
   with Km = 1.3 uM, Vmax = (20.0 * PDE_star_cell) uM.s-1
   in cell
52. 03: GRK activity: beta_isop_PM [PM] <=> beta_P_PM [PM]
   modifier: GRK_PM [PM] (raises the rate)
   rate = ((beta_isop_PM * GRK_PM * kCATgrk / (KM + beta_isop_PM)) - (beta_P_PM * kdephos))
   with KM = 250 molecules.um-2, kdephos = 0 s-1, kCATgrk = 0.204 s-1
   in PM
53. Release of C2: cAMP4_R2C_cell [cell] <=> cAMP4_R2_cell [cell] + PKA_cell [cell]
   rate = ((Kf * cAMP4_R2C_cell) - ((Kr * cAMP4_R2_cell) * PKA_cell))
   with Kf = 0.6 s-1, Kr = 0.18 s-1.uM-1
   in cell
54. MKP1 basal transcription: MKP1gene_nucleus [nucleus] <=> MKP1_RNA_nucleus [nucleus]
   rate = ((Kf * MKP1gene_nucleus) - (Kr * MKP1_RNA_nucleus))
   with Kf = 2e-06 s-1, Kr = 0 s-1
   in nucleus
55. 10a: Rap1-RGII binding: Rap1GAP_cell [cell] + Rap1_GTP_GM [GM] <=> Rap1_RGII_GM [GM]
   rate = (((Kf_10a__Rap1_RGII_binding * Rap1GAP_cell) * Rap1_GTP_GM) - (Kr_10a__Rap1_RGII_binding * Rap1_RGII_GM))
   with Kf_10a__Rap1_RGII_binding = 0.62 s-1.uM-1, Kr_10a__Rap1_RGII_binding = 8.7 s-1
   in GM
56. MKP1 turnover: MKP1_cell [cell] => (nothing)
   rate = (Kf * MKP1_cell)
   with Kf = 0.00037 s-1, Kr = 0 uM.s-1
   in cell
57. cAMP_binds_cAMPR2C2: cAMP_R2C2_cell [cell] + cAMP_cell [cell] <=> cAMP2_R2C2_cell [cell]
   rate = (((Kf * cAMP_R2C2_cell) * cAMP_cell) - (Kr * cAMP2_R2C2_cell))
   with Kf = 54 s-1.uM-1, Kr = 33 s-1
   in cell
58. Gs GTPase: Gs_a_PM [PM] <=> Gsa_GDP_PM [PM]
   rate = (Gs_a_PM * Kcat)
   with Kcat = 0.11 s-1
   in PM
59. 10: Rap1 GTPase: Rap1_RGII_GM [GM] <=> Rap1_GDP_GM [GM] + Rap1GAP_cell [cell]
   rate = (kcat * Rap1_RGII_GM)
   with kcat = 8 s-1
   in GM
60. PP2A_inact_MAPKKSer: MAPKK_Ser_cell [cell] <=> MAPKK_cell [cell]
   modifier: PP2A_cell [cell]
   rate = ((Vmax * MAPKK_Ser_cell) / (Km + MAPKK_Ser_cell))
   with Km = 15.66 uM, Vmax = (kcat * PP2A_cell) uM.s-1, kcat = 6 s-1
   in cell
61. MAPKK_act_MAPK: MAPK_cell [cell] <=> MAPK_Thr_cell [cell]
   modifier: MAPKK_active_cell [cell]
   rate = ((Vmax * MAPK_cell) / (Km + MAPK_cell))
   with Km = 0.046296 uM, Vmax = (kcat * MAPKK_active_cell) uM.s-1, kcat = 0.15 s-1
   in cell
62. MKP_translation: MKP1_RNA_cell [cell] <=> MKP1_cell [cell]
   rate = ((Kf * MKP1_RNA_cell) - (Kr * MKP1_cell))
   with Kf = 0.004 s-1, Kr = 0 s-1
   in cell
63. reaction1: MAPKK_Ser_cell [cell] <=> MAPKK_active_cell [cell]
   modifier: BRaf_star_cell [cell]
   rate = (Vmax * MAPKK_Ser_cell / (Km + MAPKK_Ser_cell))
   with Km = 0.159 uM, Vmax = (kcat * BRaf_star_cell) uM.s-1, kcat = 0.105 s-1
   in cell
64. PP2A_dephos_PDEstar: PDE_star_cell [cell] <=> PDE_cell [cell]
   modifier: PDE_PP_cell [cell]
   rate = ((Vmax * PDE_star_cell) / (Km + PDE_star_cell))
   with Km = 0.96 uM, Vmax = (0.77 * PDE_PP_cell) uM.s-1
   in cell
65. GRK PM recruitment: GRK_Gbg_PM [PM] <=> GRK_PM [PM] + G_bg_PM [PM]
   rate = ((Kf_GRK_PM_recruitment * GRK_Gbg_PM) - ((Kr_GRK_PM_recruitment * GRK_PM) * G_bg_PM))
   with Kf_GRK_PM_recruitment = 1 s-1, Kr_GRK_PM_recruitment = 0.0001 um2.s-1.molecules-1
   in PM
66. reaction0: MAPK_Thr_cell [cell] <=> MAPK_cell [cell]
   modifier: MKP2_cell [cell]
   rate = ((Vmax * MAPK_Thr_cell) / (Km + MAPK_Thr_cell))
   with Km = 0.06667 uM, Vmax = MKP2_cell uM.s-1
   in cell
67. reaction3: MAPK_active_cell [cell] <=> MAPK_Thr_cell [cell]
   modifier: MKP2_cell [cell]
   rate = ((Vmax * MAPK_active_cell) / (Km + MAPK_active_cell))
   with Km = 0.06667 uM, Vmax = MKP2_cell uM.s-1
   in cell
68. MKP_decat_MAPKtyr: MAPK_Thr_cell [cell] <=> MAPK_cell [cell]
   modifier: MKP1_cell [cell]
   rate = ((Vmax * MAPK_Thr_cell) / (Km + MAPK_Thr_cell))
   with Km = 0.067 uM, Vmax = (kcat * MKP1_cell) uM.s-1, kcat = 1 s-1
   in cell
69. RapRaf_act_MAPKKSer: MAPKK_Ser_cell [cell] <=> MAPKK_active_cell [cell]
   modifier: Rap1_BRaf_GM [GM]
   rate = ((Vmax * MAPKK_Ser_cell) / (Km + MAPKK_Ser_cell))
   with Km = 0.4 uM, Vmax = (kcat * Rap1_BRaf_GM) molecules.um-2.s-1, kcat = 0.95 s-1
   in GM
70. MKP1p turnover: MKP1p_cell [cell] => (nothing)
   rate = (Kf * MKP1p_cell)
   with Kf = 0.0001 s-1, Kr = 0 uM.s-1
   in cell
71. MKP1 dephosph: MKP1p_cell [cell] <=> MKP1_cell [cell]
   rate = ((Kf * MKP1p_cell) - (Kr * MKP1_cell))
   with Kf = 0.0001 s-1, Kr = 0 s-1
   in cell
72. MKP1p_deact_MAPKactive: MAPK_active_cell [cell] <=> MAPK_Thr_cell [cell]
   modifier: MKP1p_cell [cell]
   rate = ((Vmax * MAPK_active_cell) / (Km + MAPK_active_cell))
   with Km = 0.0667 uM, Vmax = (kcat * MKP1p_cell) uM.s-1, kcat = 1 s-1
   in cell
73. 02b: Gs activation: betaAR_Gs_PM [PM] <=> beta_isop_PM [PM] + Gs_a_PM [PM] + G_bg_PM [PM]
   rate = ((Kf * betaAR_Gs_PM) - (((Kr * beta_isop_PM) * Gs_a_PM) * G_bg_PM))
   with Kf = 0.025 s-1, Kr = 0 um4.s-1.molecules-2
   in PM
74. Rap1_binds_BRaf: BRaf_cell [cell] + Rap1_GTP_GM [GM] <=> Rap1_BRaf_GM [GM]
   rate = (((Kf * BRaf_cell) * Rap1_GTP_GM) - (Kr * Rap1_BRaf_GM))
   with Kf = 4 s-1.uM-1, Kr = 10 s-1
   in GM
75. PKI translocation: PKI_cell [cell] <=> PKI_nucleus [nucleus]
   modifier: cAMP_cell [cell]
   rate = (kimport * PKI_cell)
   with kimport = (kimportPKI * (cAMP_cell > 0.05)) um.s-1
   in nuclear membrane
76. MKP1p translocation: MKP1p_cell [cell] <=> MKP1p_nucleus [nucleus]
   rate = ((kimport * MKP1p_cell) - (kexport * MKP1p_nucleus))
   with kimport = 0.001 um.s-1, kexport = 0.001 um.s-1
   in nuclear membrane
77. MAPK translocation: MAPK_cell [cell] <=> MAPK_nucleus [nucleus]
   rate = ((kimport * MAPK_cell) - (kexport * MAPK_nucleus))
   with kimport = 0.005 um.s-1, kexport = 0.006 um.s-1
   in nuclear membrane
78. MKP1 translocation: MKP1_cell [cell] <=> MKP1_nucleus [nucleus]
   rate = ((kimport * MKP1_cell) - (kexport * MKP1_nucleus))
   with kimport = 0.001 uM.um.s-1, kexport = 0.001 uM.um.s-1
   in nuclear membrane
79. MAPKactive_translocation: MAPK_active_cell [cell] <=> MAPK_active_nucleus [nucleus]
   rate = ((kimport * MAPK_active_cell) - (kexport * MAPK_active_nucleus))
   with kimport = 0.0175 um.s-1, kexport = 0.01 um.s-1
   in nuclear membrane
80. PKA_translocation: PKA_cell [cell] <=> PKA_nucleus [nucleus]
   rate = ((kPKA_import * PKA_cell) - (kPKA_export * PKA_nucleus))
   with kPKA_export = 0.0075 um.s-1, kPKA_import = 0.0075 um.s-1
   in nuclear membrane
81. inhibited PKA export: inhibitedPKA_cell [cell] <=> inhibitedPKA_nucleus [nucleus]
   rate = - (inhibitedPKA_nucleus * kexport)
   with kexport = 0.0125 um.s-1
   in nuclear membrane
82. MKPRNA_export: MKP1_RNA_cell [cell] <=> MKP1_RNA_nucleus [nucleus]
   rate = - ((kexport * MKP1_RNA_nucleus) - (kimport * MKP1_RNA_cell))
   with kexport = 1 um.s-1, kimport = 0 um.s-1
   in nuclear membrane

Parameters
kimportPKI = 0.001 um.s-1; Km_Rap1BRaf = 0.5 uM; kcat_Rap1Braf = 0.105 s-1

This is Podocyte Nested FFM model (Virtual Cell model, repository virtualcell/vcdb).



cloned from 'For Cijiang Nested FFL Figure 3' owned by user eungdamr
cloned from 'anthonyrap1' owned by user argh
alpha E/[A] curve with RGI: Rap1 activation by a combination of Epac (representative Rap1GEF) and G-alpha-o mediated Rap1GAP degradation.